Starch and sucrose metabolism in Acinetobacter baumannii AB0057
Subsystem of Curated model of A. baumannii AB0057 (BioModels MODEL2406250011), a genome-scale metabolic model of Acinetobacter baumannii AB0057. It holds 2 reactions and 2 genes.

- D-Glucose 6-phosphate + UDPglucose → H+ + alpha,alpha-Trehalose 6-phosphate + UDP in the cytoplasm. Alpha,alpha-trehalose-phosphate synthase (UDP-forming) (EC 2.4.1.15), encoded by g.1744.peg.3380.
- H2O + alpha,alpha-Trehalose 6-phosphate → phosphate + Trehalose in the cytoplasm. Trehalose-phosphatase (EC 3.1.3.12), encoded by g.1744.peg.3133.

Genes: g.1744.peg.3133, g.1744.peg.3380